Biotransformation rule bt0390: N-Methylideneformamide derivative -> Methanimine derivative (EAWAG-BBD)

Aerobic Likelihood: Unlikely
EAWAG-BBD Reaction(s):
- 3-(N-Formyl)-formiminopyruvate (O\C(=C\C=N/C=O)C([O-])=O) + H2O => Formate ([O-]C=O) + 3-Formiminopyruvate ([O-]C(=O)C(=O)CC=N); catalysed by 3-(N-formyl)-formiminopyruvate hydrolase (EC 3.5.99.-); reference: Watson GK, Houghton C, Cain RB. Biochem J (1974) 140(2): 277-92.
Enzymes whose known reactions match this rule in silico (enviLink): 3-(N-formyl)-formiminopyruvate hydrolase (EC 3.5.99.-).